S-adenosyl-L-methionine biosynthesis
Source: HumanCyc, through Pathway Commons. Organism: Homo sapiens.
These relations were computed from reaction records, so a cited paper may support only one of the underlying steps.

Network:
- L-methionine zwitterion is consumed under control of MAT1A [PMID 8770875, 9175157, 9482646, 10514445, 10644686, 12163696]; MAT2A, MAT2B [PMID 9175157, 10514445, 10644686, 12163696].
- L-methionine zwitterion is used to produce S-adenosyl-L-methionine zwitterion [PMID 9175157, 10514445, 10644686, 12163696].
- Each of MAT1A, MAT2A, MAT2B controls production of S-adenosyl-L-methionine zwitterion [PMID 9175157, 10514445, 10644686, 12163696].
- Found in complexes with one another: MAT2A, MAT2B [PMID 14681455, 25075345].

Genes (3): MAT1A, MAT2A, MAT2B
Small molecules (2): L-methionine zwitterion; S-adenosyl-L-methionine zwitterion